Pathway figure: Metabolic abnormalities increase the level of TNFA and also damage mitochondria and endothelial cells
Paper: Role of Metabolic Abnormalities During the Progression of Chronic Kidney Disease and Preventive Strategies. Dongqing Zha, et al. Int J Med Sci. 2025;22(14). PMC12434826, F2

Caption: Metabolic abnormalities increase the level of TNF-α and also damage mitochondria and endothelial cells. Mitochondrial dysfunction leads to the production of ROS, activation of NLRP3 inflammasomes, increased expression of IL-1β, and then activation of the NF-κB pathway. These mitochondria-mediated responses, concurrent with the increased levels of TNF-α and MCP-1, lead to injury of tubular epithelial cells and accelerated progression of CKD
